rugosity and biofilm structure modulator A
KEGG ortholog K20953
Symbol: rbmA

Pathways:
  Biofilm formation - Vibrio cholerae (map05111)

References:
  Fong JC and Yildiz FH. The rbmBCDEF gene cluster modulates development of rugose colony morphology and biofilm formation in Vibrio cholerae. J Bacteriol 189:2319-30 (2007) doi:10.1128/JB.01569-06
